UDP-N-acetyl-alpha-D-glucosamine biosynthesis in Clostridium botulinum (strain Langeland / NCTC 10281 / Type F)

Class: Nucleotide-sugar biosynthesis

Sub-pathway: N-acetyl-alpha-D-glucosamine 1-phosphate from alpha-D-glucosamine 6-phosphate (route II)
Step 2 of 2: Bifunctional protein GlmU, gene glmU (CLI_3765), UniProt A7GJD9, EC 2.7.7.23, 2.3.1.157
  alpha-D-glucosamine 1-phosphate + acetyl-CoA = N-acetyl-alpha-D-glucosamine 1-phosphate + CoA + H(+) [RHEA:13725]
  N-acetyl-alpha-D-glucosamine 1-phosphate + UTP + H(+) = UDP-N-acetyl-alpha-D-glucosamine + diphosphate [RHEA:13509]
  Cofactors: Mg(2+)
  Location: Cytoplasm
  Function: Catalyzes the last two sequential reactions in the de novo biosynthetic pathway for UDP-N-acetylglucosamine (UDP-GlcNAc). The C-terminal domain catalyzes the transfer of acetyl group from acetyl coenzyme A to glucosamine-1-phosphate (GlcN-1-P) to produce N-acetylglucosamine-1-phosphate (GlcNAc-1-P), which is converted into UDP-GlcNAc by the transfer of uridine 5-monophosphate (from uridine 5-triphosphate), a reaction catalyzed by the N-terminal domain.
  Evidence for the pathway: by sequence model

Sub-pathway: UDP-N-acetyl-alpha-D-glucosamine from N-acetyl-alpha-D-glucosamine 1-phosphate
Step 1 of 1: Bifunctional protein GlmU, gene glmU (CLI_3765), UniProt A7GJD9, EC 2.7.7.23, 2.3.1.157
  alpha-D-glucosamine 1-phosphate + acetyl-CoA = N-acetyl-alpha-D-glucosamine 1-phosphate + CoA + H(+) [RHEA:13725]
  N-acetyl-alpha-D-glucosamine 1-phosphate + UTP + H(+) = UDP-N-acetyl-alpha-D-glucosamine + diphosphate [RHEA:13509]
  Cofactors: Mg(2+)
  Location: Cytoplasm
  Function: Catalyzes the last two sequential reactions in the de novo biosynthetic pathway for UDP-N-acetylglucosamine (UDP-GlcNAc). The C-terminal domain catalyzes the transfer of acetyl group from acetyl coenzyme A to glucosamine-1-phosphate (GlcN-1-P) to produce N-acetylglucosamine-1-phosphate (GlcNAc-1-P), which is converted into UDP-GlcNAc by the transfer of uridine 5-monophosphate (from uridine 5-triphosphate), a reaction catalyzed by the N-terminal domain.
  Evidence for the pathway: by sequence model
